Complex: TRIM27-RB1 complex
Species: Homo sapiens
Database: CORUM
Description: RFP binds to Rb, in vitro and in cells, and prevents the degradation of the EID-1 inhibitor of histone acetylation and differentiation. The results provide independent support for a model whereby RFP silences Rb's prodifferentiation activity while leaving intact its ability to regulate E2F-dependent gene transcription and through this cell cycle progression.
Functions: regulation of DNA-templated transcription; regulation of cell cycle; regulation of RNA biosynthetic process
Cell line: U2OS osteosarcoma cells
Purification: two hybrid; coimmunoprecipitation; pull down
Reference: PMID 15837424

Subunits (2):
- RB1 (RB transcriptional corepressor 1): Retinoblastoma-associated protein
- TRIM27 (tripartite motif containing 27): Zinc finger protein RFP
